Enzyme: cholesterol oxidase
EC 1.1.3.6
Class: Oxidoreductases > Acting on the CH-OH group of donors > With oxygen as acceptor
Systematic name: cholesterol:oxygen oxidoreductase
Also called: cholesterol- O2 oxidoreductase; 3beta-hydroxy steroid oxidoreductase; 3beta-hydroxysteroid:oxygen oxidoreductase

## Reaction
cholesterol + O2 = cholest-5-en-3-one + H2O2

## Reactions in KEGG
Cholesterol + Oxygen <=> Cholest-4-en-3-one + Hydrogen peroxide (R01459)

## Substrates
cholesterol; O2

## Products
cholest-5-en-3-one; H2O2

## Pathways
Steroid degradation (map00984)
Microbial metabolism in diverse environments (map01120)

## Comment
Contains FAD. Cholesterol oxidases are secreted bacterial bifunctional enzymes that catalyse the first two steps in the degradation of cholesterol. The enzyme catalyses the oxidation of the 3beta-hydroxyl group to a keto group, and the isomerization of the double bond in the oxidized steroid ring system from the Delta5 position to Delta6 position (cf. EC 5.3.3.1, steroid Delta-isomerase).

## Orthologs
cholesterol oxidase (choD, K03333)

## History
EC 1.1.3.6 created 1961, modified 1982, modified 2012

## References
Richmond W. Preparation and properties of a cholesterol oxidase from Nocardia sp. and its application to the enzymatic assay of total cholesterol in serum. Clin Chem 19:1350-6 (1973) PMID:4757363
STADTMAN TC et al. Studies on the microbiological degradation of cholesterol. J Biol Chem 206:511-23 (1954) PMID:13143010
MacLachlan J et al. Cholesterol oxidase: sources, physical properties and analytical applications. J Steroid Biochem Mol Biol 72:169-95 (2000) PMID:10822008
Vrielink A. Cholesterol oxidase: structure and function. Subcell Biochem 51:137-58 (2010) PMID:20213543
